MNXR199819: reaction in the MetaNetX namespace

Reaction: Septacidin + H(+) + H2O = SEP-384 + 14-methylpentadecanoic acid
Mass and charge balanced.
Compounds:
- Septacidin (MNXM1372079; chebi:80082), C30H51N7O7, charge 0, SMILES CC(C)CCCCCCCCCCCCC(=O)NCC(=O)N[C@@H]1[C@@H](O)[C@H](O)[C@@H](NC2=NC=NC3=C2NC=N3)O[C@H]1C(O)CO
- H(+) (MNXM1; mnx:PROTON), H, charge 1, SMILES [H+]
- H2O (WATER; mnx:WATER), H2O, charge 0, SMILES [H]O[H]
- SEP-384 (MNXM1559717; metacycM:CPD-25568), C14H22N7O6, charge 1, SMILES [NH3+]CC(=O)N[C@@H]1[C@@H](O)[C@H](O)[C@@H](NC2=C3NC=NC3=NC=N2)O[C@H]1C(O)CO
- 14-methylpentadecanoic acid (MNXM58105; chebi:84890), C16H32O2, charge 0, SMILES CC(C)CCCCCCCCCCCCC(=O)O
EC numbers: 2.3.1

The same reaction in each source database:
- MetaCyc RXN-23131: 14-methylpentadecanoate + SEP-384 => septacidin + H2O
